biotin biosynthesis (BRENDA pathway; reactions matched in BKMS-react)

- biotin-[biotin carboxyl-carrier protein] ligase (EC 6.3.4.15) [Homo sapiens HLCS; Mus musculus Hlcs; Saccharomyces cerevisiae S288C BPL1; Escherichia coli K-12 birA; Arabidopsis thaliana HCS1; Bacillus subtilis subsp. subtilis str. 168 birA]: ATP + biotin + [biotin carboxyl-carrier protein]-L-lysine = AMP + diphosphate + [biotin carboxyl-carrier protein]-N6-biotinyl-L-lysine
   note: natural substrates, protein
   ids: MetaCyc BIOTINLIG-RXN; BRENDA BR136
- 8-amino-7-oxononanoate synthase (EC 2.3.1.47) [Escherichia coli K-12 bioF; Arabidopsis thaliana BIOF; Bacillus subtilis subsp. subtilis str. 168 kbl, bioF]: pimeloyl-[acyl-carrier protein] + L-alanine = 8-amino-7-oxononanoate + CO2 + holo-[acyl-carrier protein]
   note: natural substrates, generic, protein
   ids: MetaCyc RXN-11484; BRENDA BR44048
- 8-amino-7-oxononanoate synthase (EC 2.3.1.47) [Escherichia coli K-12 bioF; Arabidopsis thaliana BIOF; Bacillus subtilis subsp. subtilis str. 168 kbl, bioF]; adenosylmethionine-8-amino-7-oxononanoate transaminase (EC 2.6.1.62) [Saccharomyces cerevisiae S288C BIO3; Escherichia coli K-12 bioA; Arabidopsis thaliana BIO3-BIO1]: S-adenosyl-L-methionine + 8-amino-7-oxononanoate = S-adenosyl-4-(methylsulfanyl)-2-oxobutanoate + 7,8-diaminononanoate
   note: natural substrates
   ids: KEGG R03231; MetaCyc DAPASYN-RXN; SABIO-RK 3057; BRENDA BR47441,BS406980
- biotin synthase (EC 2.8.1.6) [Saccharomyces cerevisiae S288C BIO2; Escherichia coli K-12 bioB; Arabidopsis thaliana BIO2; Bacillus subtilis subsp. subtilis str. 168 bioB]: dethiobiotin + sulfur + 2 S-adenosyl-L-methionine = biotin + 2 L-methionine + 2 5'-deoxyadenosine
   note: natural substrates
   ids: BRENDA BS398860
- biotin carboxylase (EC 6.3.4.14) [Saccharomyces cerevisiae S288C ACC1, HFA1; Escherichia coli K-12 accC; Arabidopsis thaliana ACC1, ACC2, CAC2; Bacillus subtilis subsp. subtilis str. 168 accC1, accC2]; pyruvate carboxylase (EC 6.4.1.1) [Homo sapiens PC; Mus musculus Pc; Saccharomyces cerevisiae S288C PYC1, PYC2; Bacillus subtilis subsp. subtilis str. 168 pyc]: ATP + [biotin carboxyl-carrier protein]-biotin-N6-L-lysine + hydrogencarbonate- = ADP + phosphate + [biotin carboxyl-carrier protein]-carboxybiotin-N6-L-lysine
   note: The first step of two-step reaction (R00742)   subsequently R04386; natural substrates
   ids: KEGG R04385; SABIO-RK 4080; BRENDA BR135
- acetyl-CoA carboxytransferase (EC 2.1.3.15) [Escherichia coli K-12 accA, accD; Arabidopsis thaliana CAC3, accD; Bacillus subtilis subsp. subtilis str. 168 accA, accD]; acetyl-CoA carboxylase (EC 6.4.1.2) [Homo sapiens ACACA, ACACB; Mus musculus Acaca, Acacb; Saccharomyces cerevisiae S288C ACC1, HFA1; Arabidopsis thaliana ACC1, ACC2]: [biotin carboxyl-carrier protein]-N6-carboxybiotinyl-L-lysine + acetyl-CoA = [biotin carboxyl-carrier protein]-N6-biotinyl-L-lysine + malonyl-CoA
   note: The second step of two-step reaction (R00742)   following after R04385; natural substrates
   ids: KEGG R04386; SABIO-RK 4081; BRENDA BR52249
- spontaneous reaction (EC 0.0.0.0): biotin-carboxyl-carrier protein = biotin-carboxyl-carrier protein (dimer)
   note: natural substrates, protein
   ids: BRENDA BR52895
- dethiobiotin synthase (EC 6.3.3.3) [Saccharomyces cerevisiae S288C BIO4; Escherichia coli K-12 bioD1, bioD2; Arabidopsis thaliana BIO3-BIO1; Bacillus subtilis subsp. subtilis str. 168 bioD]: ATP + 7,8-diaminononanoate + CO2 = ADP + phosphate + dethiobiotin
   note: two-step reaction (see R12933+R12934); natural substrates
   ids: KEGG R03182; MetaCyc DETHIOBIOTIN-SYN-RXN; SABIO-RK 3011; BRENDA BR128
Gene names in square brackets are Swiss-Prot proteins with that EC number.